ATP-binding cassette sub-family C member 8 (gene ABCC8, UniProt Q09428, HMDBP10762, locus 11p15.1); also called Sulfonylurea receptor 1

Organism: Homo sapiens
Location: Membrane; Multi-pass membrane protein
General function: Involved in ATP binding
Specific function: Putative subunit of the beta-cell ATP-sensitive potassium channel (KATP). Regulator of ATP-sensitive K(+) channels and insulin release
Domains: ABC_tran (PF00005), ABC_membrane (PF00664)

Associated metabolites
Adenosine triphosphate; Glimepiride (PMID 8172912, 8911984, 8529521); 2-Hydroxychlorpropamide (PMID 18220763); Nateglinide (PMID 10773014, 11716850, 12196472, 12604678, 12764427, 11728565); Repaglinide (PMID 10773014, 11716850, 12196472, 15219283, 15380228, 11728565); Glyburide (PMID 12031979, 12107069, 12145099, 12213059, 12213829, 9990013); Glipizide (PMID 11078468, 11078469, 11484080, 11574406, 12475777); 7-Hydroxygliclazide (PMID 11078468, 11078469, 11484080, 11574406, 12475777); Tolbutamide (PMID 18220763); Gliquidone (PMID 11078468, 11078469, 11484080, 11574406, 12475777); Mitiglinide (PMID 11716850, 17003348, 17592198); Glisoxepide (PMID 11078468, 11078469, 11484080, 11574406, 12475777); Glycodiazine (PMID 12031979, 12107069, 12145099, 12213059, 12213829, 9990013)

Pathways
Acebutolol Action Pathway (SMP00296); Alprenolol Action Pathway (SMP00297); Amiodarone Action Pathway (SMP00665); Amlodipine Action Pathway (SMP00376); Arbutamine Action Pathway (SMP00664); Atenolol Action Pathway (SMP00298); Betaxolol Action Pathway (SMP00299); Bevantolol Action Pathway (SMP00668); Bisoprolol Action Pathway (SMP00300); Bopindolol Action Pathway (SMP00657); Bupranolol Action Pathway (SMP00670); Carteolol Action Pathway (SMP00658); Carvedilol Action Pathway (SMP00367); Diltiazem Action Pathway (SMP00359); Disopyramide Action Pathway (SMP00325); Dobutamine Action Pathway (SMP00662); Epinephrine Action Pathway (SMP00661); Esmolol Action Pathway (SMP00301); Felodipine Action Pathway (SMP00377); Flecainide Action Pathway (SMP00331); Fosphenytoin (Antiarrhythmic) Action Pathway (SMP00326); Glibenclamide Action Pathway (SMP00460); Gliclazide Action Pathway (SMP00461); Ibutilide Action Pathway (SMP00332); Isoprenaline Action Pathway (SMP00663); Isradipine Action Pathway (SMP00378); Labetalol Action Pathway (SMP00368); Levobunolol Action Pathway (SMP00666); Lidocaine (Antiarrhythmic) Action Pathway (SMP00328); Metipranolol Action Pathway (SMP00667); Metoprolol Action Pathway (SMP00302); Mexiletine Action Pathway (SMP00329); Muscle/Heart Contraction (SMP00588); Nadolol Action Pathway (SMP00303); Nateglinide Action Pathway (SMP00453); Nebivolol Action Pathway (SMP00366); Nifedipine Action Pathway (SMP00379); Nimodipine Action Pathway (SMP00380); Nisoldipine Action Pathway (SMP00381); Nitrendipine Action Pathway (SMP00382); Oxprenolol Action Pathway (SMP00304); Pancreas Function (SMP00643); Penbutolol Action Pathway (SMP00305); Phenytoin (Antiarrhythmic) Action Pathway (SMP00327); Pindolol Action Pathway (SMP00306); Practolol Action Pathway (SMP00669); Procainamide (Antiarrhythmic) Action Pathway (SMP00324); Propranolol Action Pathway (SMP00307); Quinidine Action Pathway (SMP00323); Repaglinide Action Pathway (SMP00454); Sotalol Action Pathway (SMP00660); Timolol Action Pathway (SMP00659); Tocainide Action Pathway (SMP00330); Verapamil Action Pathway (SMP00375)

Gene Ontology
Component: membrane part; membrane; intrinsic to membrane; integral to membrane; cell part
Function: atpase activity; transmembrane transporter activity; nucleoside-triphosphatase activity; active transmembrane transporter activity; primary active transmembrane transporter activity; p-p-bond-hydrolysis-driven transmembrane transporter activity; atpase activity, coupled to transmembrane movement of substances; sulfonylurea receptor activity; nucleotide binding; catalytic activity; signal transducer activity; molecular transducer activity; atp binding; adenyl ribonucleotide binding; adenyl nucleotide binding; purine nucleoside binding; nucleoside binding; hydrolase activity; transporter activity; hydrolase activity, acting on acid anhydrides; hydrolase activity, acting on acid anhydrides, in phosphorus-containing anhydrides; pyrophosphatase activity; binding; transmembrane receptor activity; receptor activity
Process: transmembrane transport; monovalent inorganic cation transport; potassium ion transport; cation transport; ion transport; transport; establishment of localization

References
PMID 16554811, PMID 10338089, PMID 10204114, PMID 12364426, PMID 15579781, PMID 15807877, PMID 15562009, PMID 16429405, PMID 16357843, PMID 17213273, PMID 7716548, PMID 10506167, PMID 8751851, PMID 8635661, PMID 8923011, PMID 8650576, PMID 9519757, PMID 9568693, PMID 9648840, PMID 9618169, PMID 9769320, PMID 10334322, PMID 10447255, PMID 10202168, PMID 10615958, PMID 11018078, PMID 11226335, PMID 11867634, PMID 12941782, PMID 15356046, PMID 16613899, PMID 16885549